3-decaprenyl-4-hydroxybenzoate (cpd25880) in ModelSEED biochemistry

formula C57H85O3, charge -1, mass 818.0; SMILES CC(C)=CCC/C(C)=C/CC/C(C)=C/CC/C(C)=C/CC/C(C)=C/CC/C(C)=C/CC/C(C)=C/CC/C(C)=C/CC/C(C)=C/CC/C(C)=C/Cc1cc(C(=O)[O-])ccc1O; InChIKey CMPNJZREBHCPHN-LTNIBBDRSA-M

Synonyms: 3-[(2E,6E,10E,14E,18E,22E,26E,30E,34E)-3,7,11,15,19,23,27,31,35,39-decamethyltetraconta-2,6,10,14,18,22,26,30,34,38-decaen-1-yl]-4-hydroxybenzoate; 4-hydroxy-3-all-trans-decaprenylbenzoate; 4-hydroxy-3-decaprenylbenzoate

MetaCyc CPD-9864; ChEBI 84503

Formed in:
- 4-Hydroxybenzoate + all-trans-Decaprenyl diphosphate => PPi + 3-decaprenyl-4-hydroxybenzoate (rxn21734, EC 2.5.1.39)
Consumed in:
- H+ + 3-decaprenyl-4-hydroxybenzoate => CO2 + 2-decaprenylphenol (rxn25461, EC 4.1.1.-)
- NADPH + O2 + H+ + 3-decaprenyl-4-hydroxybenzoate => H2O + NADP + 3,4-dihydroxy-5-all-trans-decaprenylbenzoate (rxn25476, EC 1.14.13.-)